PLB3 (SGD:S000005371)
Organism: Saccharomyces cerevisiae S288C
Type: Gene Ontology causal activity model

Annotated activities:
- PLB3 acts in phosphatidylserine catabolic process [direct assay: PMID 10497163]
- PLB3 acts in phosphatidylinositol metabolic process [mutant phenotype: PMID 10497163]
- PLB3 has phosphatidylcholine lysophospholipase A1 activity [mutant phenotype: PMID 10497163]
Other statements:
- PLB3 (located in extracellular region) [direct assay: PMID 10497163]
- PLB3 (located in fungal-type vacuole) [high throughput direct assay: PMID 26928762]